Pathway figure: Integrated model of NINJ1 function across the cardiovascular disease continuum
Paper: Ninjurin1 in cardiovascular and vascular biology: From molecular mechanisms to therapeutic opportunities. Muhammad Mamunur Rashid Mahib, et al. Clin Transl Med. 2026 Mar;16(3). PMC13093763, F7
Candidate Homo sapiens genes, from OCR of the figure and alias matching: NINJ1, GSDMD, MLKL

Caption: Integrated model of NINJ1 function across the cardiovascular disease continuum. This comprehensive single‐panel model illustrates the multifaceted role of NINJ1 throughout the progression of cardiovascular disease. Top—Disease progression timeline: The continuum begins with risk factors (hypertension, diabetes, inflam‐mation) where NINJ1 expression is low, progresses through atherosclerosis with plaque formation and instability (moderate NINJ1 upregulation), reaches peak NINJ1 expression during acute myocardial infarction and ischemia‐ reperfusion injury, and continues with sustained high NINJ1 levels during chronic heart failure with adverse remodeling and fibrosis. Central—NINJ1 mechanism hub: Multiple cell death pathways (pyroptosis via GSDMD, necroptosis via MLKL, and secondary apoptosis) converge on NINJ1 activation, which functions through oligomerization and membrane insertion, leading to plasma membrane rupture (PMR), damage‐associated molecular pattern (DAMP) release, and inflammatory amplification. Cellular level: NINJ1 is expressed across multiple cardiac cell types, including cardiomyocytes, endothelial cells, macrophages, fibroblasts, smooth muscle cells (SMC), and immune cells, coordinating tissue‐wide injury responses. Feedback loops: A self‐perpetuating vicious cycle emerges where NINJ1‐mediated cell death increases NINJ1 expression, leading to DAMP release, which amplifies inflammation, causing additional tissue injury that triggers more cell death, creating a pathological amplification and propagation system. Therapeutic strategy: Interventions span the entire continuum, including prevention through risk modification and early detection, targeted anti‐NINJ1 therapies using antibodies and small molecules, combination multi‐target and sequential approaches, and personalized, genotype‐guided precision timing. The optimal therapeutic window is identified during the acute phase. Clinical outcomes: With NINJ1 inhibition, patients can expect a 30‐40% reduction in infarct size, a 15‐25% improvement in ejection fraction, and a 25‐35% decrease in mortality. Without intervention, progressive infarct expansion, adverse remodeling, and heart failure development occur. This integrated model demonstrates how NINJ1 serves as a critical node connecting cellular mechanisms to tissue‐level pathology and provides a rational framework for therapeutic intervention across all stages of cardiovascular disease progression
